cg0454 regulon
Corynebacterium glutamicum ATCC 13032, CoryneRegNet 7

Repressed targets (3):
Operon starting at cg0454
  - cg0456: predicted
  - cg0454: site ttacactaggtttac and ttgcactgagtgcaa and gttcactcggtgcaa, predicted
  - cg0455: predicted
